MetaCyc pathway: pyruvate fermentation to ethanol III

4 reactions in ModelSEED biochemistry, ordered through shared intermediates.

1. rxn00543 | ethanol:NAD+ oxidoreductase | NAD + Ethanol <=> NADH + H+ + Acetaldehyde | EC 1.1.1.1, 1.1.1.71; dG'0 4.6 +/- 2.1 kcal/mol (openTECR)
2. rxn00171 | acetaldehyde:NAD+ oxidoreductase (CoA-acetylating) | NAD + CoA + Acetaldehyde <=> NADH + Acetyl-CoA + H+ | EC 1.2.1.10; dG'0 -4.9 +/- 0.6 kcal/mol (openTECR)
3. rxn20651 | pyruvate oxidoreductase | CoA + Pyruvate + Oxidized-ferredoxins <=> CO2 + Acetyl-CoA + H+ + Reduced-ferredoxins | EC 1.2.7.1
4. rxn45876 | unnamed reaction | CoA + Pyruvate + 2 Oxidized-ferredoxins <=> CO2 + Acetyl-CoA + H+ + 2 Reduced-ferredoxins

Classes: Fermentation to Lactate; Pyruvate Fermentation to Ehanol; Fermentation to Acetate; Fermentation of Pyruvate; Fermentation to Short-Chain Fatty Acids; Fermentation to Alcohols; ; Sugar Degradation; Carboxylate Degradation; Carbohydrate Degradation; Generation of Precursor Metabolite and Energy; Degradation/Utilization/Assimilation

Contained in: superpathway of fermentation (Chlamydomonas reinhardtii); superpathway of Clostridium acetobutylicum solventogenic fermentation; superpathway of Clostridium acetobutylicum acidogenic and solventogenic fermentation

Contains: acetaldehyde biosynthesis I; ethanol degradation I